Relations of Homo sapiens MAST3 in PhosphoSitePlus, through Pathway Commons

MAST3 controls phosphorylation of ARPP19 [PMID 28167675].